Pathway: AMP biosynthesis via salvage pathway
Organism: Xanthomonas campestris pv. campestris (strain ATCC 33913 / DSM 3586 / NCPPB 528 / LMG 568 / P 25)

Class: Purine metabolism

Sub-pathway: AMP from ADP
Step 1 of 1: Adenylate kinase, gene adk (XCC3291), UniProt Q8P5P5, EC 2.7.4.3
  AMP + ATP = 2 ADP [RHEA:12973]
  Location: Cytoplasm
  Evidence for the pathway: by sequence model

Sub-pathway: AMP from adenine
Step 1 of 1: Adenine phosphoribosyltransferase, gene apt (XCC2283), UniProt Q8P8F9, EC 2.4.2.7
  AMP + diphosphate = 5-phospho-alpha-D-ribose 1-diphosphate + adenine [RHEA:16609]
  Location: Cytoplasm
  Evidence for the pathway: by sequence model
